RHEA:18117: tyrosinase

Enzyme classification: EC 1.14.18.1, tyrosinase
Equation: L-tyrosine + O2 = L-dopaquinone + H2O
Left side:
- L-tyrosine [L-tyrosine zwitterion]: CHEBI:58315; formula C9H11NO3, charge 0; SMILES [NH3+][C@@H](Cc1ccc(O)cc1)C(=O)[O-]
- O2 [dioxygen]: CHEBI:15379; formula O2, charge 0; SMILES O=O
Right side:
- L-dopaquinone [L-dopaquinone zwitterion]: CHEBI:57924; formula C9H9NO4, charge 0; SMILES [NH3+][C@@H](CC1=CC(=O)C(=O)C=C1)C(=O)[O-]
- H2O [water]: CHEBI:15377; formula H2O, charge 0; SMILES O
Reaction SMILES (left to right): [NH3+][C@@H](CC1=CC=C(O)C=C1)C(=O)[O-].O=O>>[NH3+][C@@H](CC1=CC(=O)C(=O)C=C1)C(=O)[O-].[H]O[H]
Status: approved, chemically balanced.
Gene Ontology function: GO:0004503 tyrosinase activity
Cross-references: MetaCyc MONOPHENOL-MONOOXYGENASE-RXN; Reactome R-HSA-5662662.6
Comment: Multi-step reaction: 2 RHEA:18117 = RHEA:34283 + RHEA:34287.

Enzymes curated in Swiss-Prot (41 proteins, 34 organisms):
- Aspergillus oryzae (strain ATCC 42149 / RIB 40) (Yellow koji mold): melO, Tyrosinase (Q00234; experimental; PMID:7893753)
- Hahella sp. (strain CCB-MM4): BTA51_09820, Tyrosinase HcTyr1 (A0A261GRE4; experimental; PMID:39382070); BTA51_03560, Tyrosinase HcTyr2 (A0A261GVB1; experimental; PMID:39382070)
- Homo sapiens (Human): TYR, Tyrosinase (P14679; physiological direction left-to-right; experimental; PMID:28661582)
- Mus musculus (Mouse): Tyr, Tyrosinase (P11344; experimental; PMID:1537333)
- Pelophylax lessonae (Pool frog) (Rana lessonae): Tyr, Tyrosinase (Q0MVP0; experimental; PMID:18950728, PMID:19101648, PMID:6798971)
- Pholiota microspora (White-rot fungus) (Pholiota nameko): tyr1, Tyrosinase (A7BHQ9; experimental; PMID:17617709)
- Sarcophaga argyrostoma (Flesh fly) (Liopygia argyrostoma): PPO3, Phenoloxidase 3 (C0HJM0; experimental)
- Agaricus bisporus (White button mushroom): PPO3, Polyphenol oxidase 3 (C7FF04); PPO4, Polyphenol oxidase 4 (C7FF05); PPO2, Polyphenol oxidase 2 (O42713); PPO1, Polyphenol oxidase 1 (Q00024)
- Aspergillus flavus (strain ATCC 200026 / FGSC A1120 / IAM 13836 / NRRL 3357 / JCM 12722 / SRRC 167): ustQ, Tyrosinase ustQ (B8NM74; by similarity)
- Aspergillus fumigatus (strain ATCC MYA-4609 / CBS 101355 / FGSC A1100 / Af293) (Neosartorya fumigata): tyr1, Tyrosinase (Q8J130)
- Bombyx mori (Silk moth): Phenoloxidase subunit 1 (Q27451); Phenoloxidase subunit 2 (Q27452)
- Bos taurus (Bovine): TYR, Tyrosinase (Q8MIU0; by similarity)
- Canis lupus familiaris (Dog) (Canis familiaris): TYR, Tyrosinase (P54834; by similarity)
- Coturnix japonica (Japanese quail) (Coturnix coturnix japonica): TYR, Tyrosinase (Q08410; by similarity)
- Drosophila erecta (Fruit fly): PPO3, Phenoloxidase 3 (Q8I1F6)
- Drosophila melanogaster (Fruit fly): PPO2, Phenoloxidase 2 (Q9V521); PPO3, Phenoloxidase 3 (Q9W1V6)
- Felis catus (Cat) (Felis silvestris catus): TYR, Tyrosinase (P55033; by similarity)
- Galleria mellonella (Greater wax moth): Phenoloxidase subunit 2 (Q6UEH6; by similarity)
- Gallus gallus (Chicken): TYR, Tyrosinase (P55024; by similarity)
- Gorilla gorilla gorilla (Western lowland gorilla): TYR, Tyrosinase (Q9BDE0; by similarity)
- Manduca sexta (Tobacco hawkmoth) (Tobacco hornworm): Phenoloxidase subunit 1 (O44249); ppo, Phenoloxidase subunit 2 (Q25519)
- Neurospora crassa (strain ATCC 24698 / 74-OR23-1A / CBS 708.71 / DSM 1257 / FGSC 987): T, Tyrosinase (P00440)
- Oryzias latipes (Japanese rice fish) (Japanese killifish): tyr, Tyrosinase (P55025)
- Pelodiscus sinensis (Chinese softshell turtle) (Trionyx sinensis): TYR, Tyrosinase (P55026)
- Pelophylax nigromaculatus (Black-spotted frog) (Rana nigromaculata): TYR, Tyrosinase (Q04604; by similarity)
- Podospora anserina (Pleurage anserina): TYR, Tyrosinase (Q92396)
- Rhizobium meliloti (Ensifer meliloti) (Sinorhizobium meliloti): mepA, Tyrosinase (P33180)
- Simulium damnosum (Black fly): Phenoloxidase subunit 1 (P85046)
- Spodoptera litura (Asian cotton leafworm): PPO1, Phenoloxidase 1 (Q3ZPT5; by similarity)
- Streptomyces antibioticus: melC2, Tyrosinase (P07524)
- Streptomyces galbus: melC2, Tyrosinase (P55022)
- Streptomyces glaucescens: melC2, Tyrosinase (P06845)
- Streptomyces lincolnensis: melC2, Tyrosinase (P55023)
- Ustilaginoidea virens (Rice false smut fungus) (Villosiclava virens): ustQ, Tyrosinase ustQ (A0A8E5HUS5; by similarity)

Literature: PMID:21416076, PMID:17617709, PMID:8660589, PMID:7873577
